Relations of Homo sapiens GALR2 in Comparative Toxicogenomics Database, through Pathway Commons

GALR2 is affected by 1,1,1-Trichloro-2-(o-chlorophenyl)-2-(p-chlorophenyl)ethane [PMID 19371625]; 17beta-estradiol [PMID 19619570, 21185374]; 2,3,7,8-tetrachlorodibenzodioxine [PMID 19619570, 20106945, 21632981]; Lactic Acid [PMID 30851411]; Licochalcone B [PMID 33647349]; N(alpha)-methyl-L-tryptophan [PMID 31054353]; aristolochic acid A [PMID 33212167]; benzo[a]pyrene [PMID 21632981, 27901495]; beta-naphthoflavone [PMID 19737606]; bisphenol A [PMID 15518916, 19371625, 25181051, 30816183, 32156529, 32528016]; butanal [PMID 26079696]; diethylstilbestrol [PMID 19371625]; formaldehyde [PMID 23649840]; genistein [PMID 19371625, 32186404]; quercetin [PMID 21632981]; sodium arsenite [PMID 29301061]; thapsigargin [PMID 29453283]; tunicamycin [PMID 29453283]; urethane [PMID 28818685]; valproic acid [PMID 29154799]; zearalenone [PMID 19371625].